Role of phosphatidylinositol-4,5-bisphosphate 3-kinase signaling in vesicular trafficking
Role of phosphatidylinositol-4,5-bisphosphate 3-kinase signaling in vesicular trafficking. Sayak Bhattacharya, et al. Life Sci. ;167:39-45. PMC5204450, F1

The regulated release of intracellular content into the external milieu can be regulated by activation of PI3K and its downstream effectors. Internalization of foreign materials through the process of endocytosis constitutes an important mechanism that allows the cell to maintain key functions. PI3K signaling has been heavily implicated in the regulation of both clathrin-dependent and -independent modes of endocytotic internalization. PI3K also participates in regulation of caveolae-mediated trafficking events and in spontaneous membrane ruffling to induce phagocytosis. The dependence of various endo- and exocytic processes on the PI3-kinase pathway demonstrates its importance as a critical regulator of key physiological processes.

Candidate Homo sapiens genes, from OCR of the figure and alias matching: CLTC, CLTA, CLTB
